Organism: Homo sapiens
Source: Lambert2018, binding mode

Members (202):
- ADAR, AGER, AIM2, ALKBH2, AP5Z1, APEX1, ARID1A, ARID1B, ARID4A, ARID4B, ATR, ATRX, BANF1, BAZ2A, BAZ2B, BCLAF1, BLM, BRCA1, BRF2, BTAF1, C1D, CCDC124, CENPA, CENPS, CENPT, CENPX, CGAS, CHD1, CHD3, CHD4, CHD6, CHD7, CHD9, CHP1, CHRAC1, DDB2, DEK, DMAP1, DNMT3A, DNMT3B, EME1, EP400, ERCC3, EXO1, EXOG, FAAP24, FAM200A, FAN1, FEN1, GEN1
- GTF2A1, GTF2A2, GTF2B, GTF2E2, GTF2F2, GTF2H4, GTF3C1, H1-0, H1-1, H1-10, H1-2, H1-3, H1-4, H1-5, H1-6, H1-8, HMGB1, HMGB2, HMGB3, HMGB4, HMGN1, HMGN3, HMGXB3, HMGXB4, HP1BP3, IFI16, JADE1, JARID2, KANSL2, KDM1A, KDM5A, KDM5C, KDM5D, KMT2C, KMT2D, LIG1, LIG3, MAD2L2, MBD1, MBD2, MBD3, MBD4, MBD6, MECP2, MGMT, MPG, MSANTD4, MSH2, MSH3, MSH6
- MSL3, MTA1, MTA2, MTA3, MUS81, MYSM1, NEIL1, NPM1, NSD2, OGG1, PARP1, PBRM1, PCNA, PIN1, PMS1, PNKP, POGZ, POLA1, POLB, POLE3, POLE4, POLG, POLH, POLI, POLK, POLL, POLM, POLN, POLQ, POLR1B, POLR2A, POLR2B, POLR2E, POLR3A, POLRMT, PRIMPOL, PSPC1, PUM3, RAD51, RECQL, RERE, REV1, REXO4, RFC1, RNF2, RPL7, SAFB, SAFB2, SATB1, SATB2
- SETDB1, SETDB2, SMARCA1, SMARCA5, SMARCAL1, SMARCB1, SMARCD1, SMARCD2, SMARCD3, SMARCE1, SMC3, SMUG1, SSRP1, SUPT5H, SUZ12, TAF1, TAF12, TAF13, TAF1A, TAF1B, TAF1C, TAF1L, TAF2, TAF4, TAF4B, TAF9, TDG, TFAM, THYN1, TLR9, TONSL, TOP1, TOP2A, TOP2B, TOX, TOX2, TOX3, TOX4, TREX1, TRIM27, TSN, TUB, TULP4, UBTF, UBTFL1, UHRF1, UHRF2, UNG, WDHD1, WRN
- ZBP1, ZNF638

Category: 3 Low specificity DNA-binding protein